THY1 (Homo sapiens): relations recorded in Comparative Toxicogenomics Database
Pathway Commons computed the links between genes from records about chemicals. Many just mean that two genes share a chemical or a treatment in the cited papers.

THY1 has its expression controlled by FGF2; LINC01629 [PMID 33656867]; MIR103A1 [PMID 28329833]; MIR155 [PMID 29240254]; MIR191 [PMID 29277653]; NOG [PMID 27188386]; QKI [PMID 29240254]; TGFB1 [PMID 30165855]; THY1-AS1 [PMID 33656867].
THY1 is affected by (20S)-ginsenoside Rg3 [PMID 31916386]; 17beta-estradiol [PMID 14699072, 17404688, 30165855]; 2,3,7,8-tetrachlorodibenzodioxine [PMID 11007951, 28213091, 34747641]; 3,3',5,5'-tetrabromobisphenol A [PMID 28329833, 30496566]; Arsenic [PMID 28793237]; Bisphenol B [PMID 34186270]; Butylbenzyl phthalate [PMID 22552774]; Diallyl sulfide [PMID 36758788]; N(alpha)-methyl-L-tryptophan [PMID 31054353]; S-(1,2-dichlorovinyl)-L-cysteine [PMID 35811015]; Vitamin E [PMID 19244175]; Y-27632 [PMID 35388712]; Zinc deficiency [PMID 18356318]; aflatoxin B1 [PMID 27153756]; albuterol [PMID 18076728]; aldehyde [PMID 25014914]; all-trans-retinoic acid [PMID 18230668, 21934132, 34942354]; arsenite(3-) [PMID 23974009]; beclomethasone [PMID 18076728]; benzo[a]pyrene [PMID 21569818, 26314263, 27901495, 30453624]; bisphenol A [PMID 26546977, 31601247, 32156529, 33243503, 34186270, 34973380 and 1 more]; bisphenol F [PMID 34186270]; bortezomib [PMID 20977926]; butanal [PMID 26079696]; calcitriol [PMID 26485663].
THY1 is affected by cannabidiol [PMID 27932991]; cobalt dichloride [PMID 26314263]; cycloheximide [PMID 11007951]; cytarabine [PMID 19194470]; diallyl disulfide [PMID 36758788]; dibutyl phthalate [PMID 22552774]; dimethylarsinic acid [PMID 28793237]; dorsomorphin [PMID 27188386]; doxorubicin [PMID 29803840]; entinostat [PMID 27188386]; ethanol [PMID 23378141]; folic acid [PMID 23378141]; formaldehyde [PMID 27905399]; formoterol fumarate [PMID 18076728]; hydralazine [PMID 17183730]; iohexol [PMID 29705293]; iopamidol [PMID 29705293]; irinotecan [PMID 15956246]; methylmercury(1+) [PMID 26314263]; nickel atom [PMID 25583101]; nickel sulfate [PMID 22714537]; ochratoxin A [PMID 26314263]; paclitaxel [PMID 19682730]; pentanal [PMID 26079696]; phenylmercury acetate [PMID 26272509, 27188386].
THY1 is affected by progesterone [PMID 17404688]; propanal [PMID 26079696]; raloxifene hydrochloride [PMID 14699072]; sodium arsenite [PMID 29240254, 29277653]; temozolomide [PMID 31758290]; thimerosal [PMID 27188386]; tributylstannane [PMID 26314263]; triclosan [PMID 30510588]; valproic acid [PMID 17183730].